Organism: Bordetella bronchiseptica (strain ATCC BAA-588 / NCTC 13252 / RB50) (Alcaligenes bronchisepticus)

Sub-pathway: 5-phospho-alpha-D-ribose 1-diphosphate from D-ribose 5-phosphate (route I)
Step 1 of 1: Ribose-phosphate pyrophosphokinase, gene prs (BB0901), UniProt Q7WNY4, EC 2.7.6.1
  D-ribose 5-phosphate + ATP = 5-phospho-alpha-D-ribose 1-diphosphate + AMP + H(+) [RHEA:15609]
  Cofactors: Mg(2+)
  Location: Cytoplasm
  Evidence for the pathway: by sequence model

Pathway: 5-phospho-alpha-D-ribose 1-diphosphate biosynthesis (metabolic intermediate biosynthesis) in Bordetella bronchiseptica (strain ATCC BAA-588 / NCTC 13252 / RB50) (Alcaligenes bronchisepticus).
